Cysteine
Equus caballus, Comparative Toxicogenomics Database, MeSH D003545

Effects on cell and tissue processes:
- Cysteine inhibits the reaction [3,4-dihydroxyphenylacetaldehyde results in decreased glutathione transferase activity], in Liver (PMID 34314733)
- Cysteine inhibits the reaction [3,4-Dihydroxyphenylacetic Acid results in decreased glutathione transferase activity], in Liver (PMID 34314733)
- Cysteine inhibits the reaction [Dopamine results in decreased glutathione transferase activity], in Liver (PMID 34314733)
